MNXR97023: L cystine transport via ABC system

Reaction: H(+) (MNXM1) [side 1] + L,L-cystathionine (MNXM319) [side 1] + ADP (MNXM40333) [side 1] + phosphate (MNXM9) [side 1] = L,L-cystathionine (MNXM319) [side 2] + ATP (MNXM3) [side 1] + H2O (WATER) [side 1]
Mass and charge balanced. Transport between compartments.
Compounds:
- H(+) (MNXM1; mnx:PROTON), H, charge 1, SMILES [H+]
- L,L-cystathionine (MNXM319; chebi:58161), C7H14N2O4S, charge 0, SMILES [NH3+][C@@H](CCSC[C@H]([NH3+])C(=O)[O-])C(=O)[O-]
- ADP (MNXM40333; chebi:456216), C10H12N5O10P2, charge -3, SMILES NC1=NC=NC2=C1N=CN2[C@@H]1O[C@H](COP(=O)([O-])OP(=O)([O-])[O-])[C@@H](O)[C@H]1O
- phosphate (MNXM9; chebi:43474), HO4P, charge -2, SMILES [H]OP(=O)([O-])[O-]
- ATP (MNXM3; chebi:30616), C10H12N5O13P3, charge -4, SMILES NC1=NC=NC2=C1N=CN2[C@@H]1O[C@H](COP(=O)([O-])OP(=O)([O-])OP(=O)([O-])[O-])[C@@H](O)[C@H]1O
- H2O (WATER; mnx:WATER), H2O, charge 0, SMILES [H]O[H]

The same reaction in each source database:
- BiGG CYSTabc (L cystine transport via ABC system): ADP C10H12N5O10P2 [cytosol] + L-Cystathionine [cytosol] + H+ [cytosol] + Phosphate [cytosol] = ATP C10H12N5O13P3 [cytosol] + H2O H2O [cytosol] + L-Cystathionine [extracellular]
- ModelSEED rxn30257 (L-cystine transport via ABC system (periplasm); CYSTabctpp; L-cystine transport via ABC system): H2O [inside] + ATP [inside] + L-Cystathionine [outside] = ADP [inside] + Phosphate [inside] + H+ [inside] + L-Cystathionine [inside]
